GDI1 (SGD:S000000938)
GO-CAM causal activity model. Organism: Saccharomyces cerevisiae S288C.

Annotated activities:
- GDI1 has Rab GDP-dissociation inhibitor activity [PMID 8157010]
- GDI1 acts in vesicle-mediated transport [PMID 8157010]
Other statements:
- GDI1 has no recorded location [GO_REF:0000015]